Reaction: gibberellin A12 aldehyde + an oxidized flavin + 2 H2O = a reduced flavin + ent-7alpha-hydroxykaur-16-en-19-oate + O2
Not balanced or not checked.
Compounds:
- gibberellin A12 aldehyde (MNXM525869; chebi:57432), C20H27O3, charge -1, SMILES C=C1C[C@]23C[C@H]1CC[C@H]2[C@]1(C)CCC[C@@](C)(C(=O)[O-])[C@H]1[C@@H]3C=O
- an oxidized flavin (MNXM729100; chebi:60531), C12H8N4O2*, charge -1, SMILES [*]N1C2=CC(C)=C(C)C=C2N=C2C(=O)[N-]C(=O)N=C21
- H2O (WATER; mnx:WATER), H2O, charge 0, SMILES [H]O[H]
- a reduced flavin (MNXM728238; chebi:62787), C12H11N4O2*, charge 0, SMILES [*]N1C2=CC(C)=C(C)C=C2NC2=C1NC(=O)NC2=O
- ent-7alpha-hydroxykaur-16-en-19-oate (MNXM731920; chebi:57298), C20H29O3, charge -1, SMILES C=C1C[C@]23C[C@H]1CC[C@H]2[C@]1(C)CCC[C@@](C)(C(=O)[O-])[C@H]1C[C@@H]3O
- O2 (MNXM735438; chebi:15379), O2, charge 0, SMILES O=O

The same reaction in each source database:
- MetaCyc: ent-7alpha-hydroxykaur-16-en-19-oate + a reduced [NADPH-hemoprotein reductase] + dioxygen => gibberellin A12-aldehyde + an oxidized [NADPH-hemoprotein reductase] + 2 H2O

Names: ent-7alpha-hydroxykaur-16-en-19-oate monooxygenase; ent-kaur-16-en-19-oate,NADPH:oxygen oxidoreductase (hydroxylating)

Source identifiers: MetaCyc RXN1F-160
MetaNetX MNXR149477
